L-arginine degradation IX (arginine:pyruvate transaminase pathway) (PWY-5742)

Organism: Pseudomonas aeruginosa PAO1
Source: PAMDB

Proteins
Arginine:Pyruvate Transaminas, AruH ASPAT (aruH, PA4976); guanidinobutyrase agmatinase, agmatine ureohydrolase, AUH, proclavaminate amidino hydrolase, proclavaminic acid amidino hydrolase, PAH; 4-guanidinobutanoate amidinohydrolase (gbuA, PA1421); 2-ketoarginine decarboxylase, AruI 2-ketoarginine decarboxylase, AruI (aruI, PA4977); Gamma-glutamyl-gamma-aminobutyraldehyde dehydrogenase (puuC, PA5312)

Metabolites
Hydrogen ion; Water; NADH; NAD+; Carbon dioxide; Urea; pyruvate; L-Alanine; gamma-Aminobutyric acid; 4-guanidinobutyraldehyde; 4-guanidinobutanoate; 5-guanidino-2-oxo-pentanoate; L-arginine

Reactions of these enzymes among the pathway's metabolites
1. L-arginine + pyruvate <=> 5-guanidino-2-oxo-pentanoate + L-alanine; enzyme: Arginine:Pyruvate Transaminas, AruH ASPAT (aruH)